Proposed pathway linking infection, mTOR activation, and psychiatric symptoms
Proposed Mechanistic Axis of Infections and mTOR Hyperactivation: A Multidisciplinary Review of Immune, Rheumatologic, and Psychiatric Links. Giovanni Fronticelli Baldelli, et al. Children (Basel). 2025 Dec;12(12). PMC12731606, F1

Proposed pathway linking infection, mTOR activation, and psychiatric symptoms. Infectious stimuli activate mTORC1 signaling in leukocytes, marked by phosphorylation of S6. This activation promotes cytokine release (TNF-α, IL-1β, IL-6), increasing blood–brain barrier permeability and driving neuroinflammation through CD4+ T-cell and antibody-mediated mechanisms. The resulting immune dysregulation is hypothesized to contribute to psychiatric manifestations including depression, anxiety, tics, and psychosis

Possible Homo sapiens genes, matched automatically to the figure's text: MTOR, TNF, CD4
